Examples of oxidative and reductive metabolic pathways in C
Regulating the Intersection of Metabolism and Pathogenesis in Gram-positive Bacteria. ANTHONY R. RICHARDSON, et al. Microbiol Spectr. ;3(3):10.1128/microbiolspec.MBP-0004-2014. PMC4540601, F3

Examples of oxidative and reductive metabolic pathways in C. difficile. NADH produced during glycolysis and other oxidative pathways is converted back to NAD+ by a series of reductive pathways. The proline pathway, catalyzed by proline reductase, appears to be the favored pathway. When proline is available, the other pathways shown are repressed by Rex. Repression by Rex is relieved when the ratio of NAD+ to NADH indicates the need for increased regeneration of NAD+. Additional repression by CcpA and CodY restricts maximal expression of the alternative pathways to conditions in which CcpA and CodY are relatively inactive. The bottom three pathways (effectively, acetyl-CoA to butyrate) are encoded in a single eight-gene operon. doi:10.1128 /microbiolspec.MBP-0004-2014.f3

Text mining of the figure suggests these Homo sapiens genes: ATP8A2, DECR1, BRCA2, FANCD2, PSEN1
